ModelSEED model template for human. Each reaction is followed by the functional roles that bring it into a model.

2-(2'-Methylthio)ethylmalate <=> 3-(2'-Methylthio)ethylmalate (rxn13975; conditional)
H2O + S-(Phenylacetothiohydroximoyl)-L-cysteine <=> NH3 + Pyruvate + H+ + Phenylthioacetohydroximate (rxn14068; gapfilling)
H2O + Acetyl-CoA + 9-Methylthio-2-nonanoic acid <=> CoA + H+ + 2-(7'-Methylthio)heptylmalate (rxn14102; conditional)
2-(7'-Methylthio)heptylmalate <=> 3-(7'-Methylthio)heptylmalate (rxn14156; conditional)
2 NADPH + 2 O2 + 2 H+ + L-Homophenylalanine <=> 3 H2O + 2 NADP + CO2 + 3-Phenylpropionaldoxim (rxn14127; conditional)
H2O + S-(Hydroxyphenylacetothiohydroximoyl)-L-cysteine <=> NH3 + Pyruvate + H+ + p-Hydroxyphenylacetothiohydroximate (rxn14130; gapfilling)
UDP-glucose + p-Hydroxyphenylacetothiohydroximate <=> UDP + p-Hydroxybenzyldesulphoglucosinolate (rxn14194; conditional)
2 NADPH + 2 O2 + 2 H+ + L-Valine <=> 3 H2O + 2 NADP + CO2 + Isobutyraldehyde oxime (rxn14165; conditional)
H2O + Acetyl-CoA + 2-Oxo-5-methylthiopentanoic acid <=> CoA + H+ + 2-(3'-Methylthio)propylmalate (rxn14183; conditional)
2-(3'-Methylthio)propylmalate <=> 3-(3'-Methylthio)propylmalate (rxn14248; conditional)
H2O + Acetyl-CoA + 2-Oxo-7-methylthioheptanoic acid <=> CoA + H+ + 2-(5'-Methylthio)pentylmalate (rxn14205; conditional)
2-(5'-Methylthio)pentylmalate <=> 3-(5'-Methylthio)pentylmalate (rxn14278; conditional)
NADPH + O2 + H+ + L-Cysteine + 4-Methylthiobutanaldoxime <=> 2 H2O + NADP + S-(4-Methylthiobutylthiohydroximoyl)-L-cysteine (rxn14273; gapfilling)
H2O + S-(4-Methylthiobutylthiohydroximoyl)-L-cysteine <=> NH3 + Pyruvate + H+ + 4-Methylthiobutylthiohydroximate (rxn14339; gapfilling)
UDP-glucose + 4-Methylthiobutylthiohydroximate <=> UDP + 3-Methylthiopropyl-desulfoglucosinolate (rxn14074; conditional)
3-phosphoadenylylsulfate + 3-Methylthiopropyl-desulfoglucosinolate <=> Adenosine 3-5-bisphosphate + H+ + Glucoiberverin (rxn14133; gapfilling)
3-phosphoadenylylsulfate + p-Hydroxybenzyldesulphoglucosinolate <=> Adenosine 3-5-bisphosphate + H+ + Sinalbin (rxn14025; gapfilling)
3-phosphoadenylylsulfate + 4-Methylthiobutyl-desulfoglucosinolate <=> Adenosine 3-5-bisphosphate + H+ + Glucoerucin (rxn14362; gapfilling)
H2O + Acetyl-CoA + 2-Oxo-6-methylthiohexanoic acid <=> CoA + H+ + 2-(4'-Methylthio)butylmalate (rxn14308; conditional)
2-(4'-Methylthio)butylmalate <=> 3-(4'-Methylthio)butylmalate (rxn14059; conditional)
H2O + Acetyl-CoA + 8-Methylthio-2-octanoic acid <=> CoA + H+ + 2-(6'-Methylthio)hexylmalate (rxn14347; conditional)
2-(6'-Methylthio)hexylmalate <=> 3-(6'-Methylthio)hexylmalate (rxn13995; conditional)
2 NADPH + 2 O2 + 2 H+ + L-Leucine <=> 3 H2O + 2 NADP + CO2 + 3-Methylbutyraldehyde oxime (rxn14376; conditional)
2 NADPH + 2 O2 + 2 H+ + L-Isoleucine => 3 H2O + 2 NADP + CO2 + 2-methylbutanal oxime (rxn16240; gapfilling)
2 NADPH + 2 O2 + L-Phenylalanine + 2 H+ => 3 H2O + 2 NADP + CO2 + (E)-Phenylacetaldoxime (rxn16422; gapfilling)

The pathway above is Glucosinolate biosynthesis.